Reaction: H2O + [2-(3-Indolyl)1(S)-carbamoylethyl]phosphoramidic acid 5'-guanosyl ester <-> GMP + L-Tryptophanamide (SABIO-RK)

Escherichia coli: Hydrolases (EC 3), hinT (P0ACE7). Source: Phosphoramidate pronucleotides: a comparison of the phosphoramidase substrate specificity of human and Escherichia coli histidine triad nucleotide binding proteins (PMID 17217311).
  - [2-(3-Indolyl)1(S)-carbamoylethyl]phosphoramidic acid 5'-guanosyl ester + H2O => L-Tryptophanamide + GMP; rate law Michaelis-Menten; recombinant; pH 7.2, 25 °C; concentration([2-(3-Indolyl)1(S)-carbamoylethyl]phosphoramidic acid 5'-guanosyl ester) 4e-06 to 5e-05 M, kcat 0.52 ± 0.04 s^-1, kcat/Km([2-(3-Indolyl)1(S)-carbamoylethyl]phosphoramidic acid 5'-guanosyl ester) 8000 ± 2000 M^-1 s^-1, Km([2-(3-Indolyl)1(S)-carbamoylethyl]phosphoramidic acid 5'-guanosyl ester) 6.4e-05 ± 8e-06 M
Homo sapiens: Hydrolases (EC 3), HINT1 (P49773). Source: Phosphoramidate pronucleotides: a comparison of the phosphoramidase substrate specificity of human and Escherichia coli histidine triad nucleotide binding proteins (PMID 17217311).
  - [2-(3-Indolyl)1(S)-carbamoylethyl]phosphoramidic acid 5'-guanosyl ester + H2O => L-Tryptophanamide + GMP; tissue CEM cell; rate law Michaelis-Menten; recombinant; pH 7.2, 25 °C; kcat/Km([2-(3-Indolyl)1(S)-carbamoylethyl]phosphoramidic acid 5'-guanosyl ester) 4000 ± 600 M^-1 s^-1, Km([2-(3-Indolyl)1(S)-carbamoylethyl]phosphoramidic acid 5'-guanosyl ester) 5.8e-05 ± 6e-06 M, concentration([2-(3-Indolyl)1(S)-carbamoylethyl]phosphoramidic acid 5'-guanosyl ester) 4e-06 to 5e-05 M, kcat 0.23 ± 0.01 s^-1